Organism: Homo sapiens

Complexes listed under this subunit:
- [this subunit] x2 [PDB; PDB:4i2x]

Subunit: SIRPG